L-arginine degradation via ADI pathway in Ectopseudomonas mendocina (Pseudomonas mendocina)

Class: Amino-acid degradation

Sub-pathway: carbamoyl phosphate from L-arginine
Step 2 of 2: Ornithine carbamoyltransferase, catabolic, gene arcB, UniProt Q936V7, EC 2.1.3.3
  carbamoyl phosphate + L-ornithine = L-citrulline + phosphate + H(+) [RHEA:19513]
  Location: Cytoplasm
  Function: Reversibly catalyzes the transfer of the carbamoyl group from carbamoyl phosphate (CP) to the N(epsilon) atom of ornithine (ORN) to produce L-citrulline.
